EC 2.5.1.86: trans,polycis-decaprenyl diphosphate synthase (BRENDA)
Reaction: (2Z,6E)-farnesyl diphosphate + 7 isopentenyl diphosphate = 7 diphosphate + trans,octacis-decaprenyl diphosphate
Class: Transferases > Transferring alkyl or aryl groups, other than methyl groups > Transferring alkyl or aryl groups, other than methyl groups (only sub-subclass identified to date)
Synonyms: cis-decaprenyl diphosphate synthase, decaprenyl diphosphate synthase, decaprenyl diphosphate synthase 1, decaprenyl diphosphate synthase 2, DPP synthase, DPPS, long-chain prenyl diphosphate synthase, polyprenyl diphosphate synthase, Rv2361c, SlDPS, Z-decaprenyl-diphosphate synthase
KEGG pathways: Biosynthesis of secondary metabolites; Terpenoid backbone biosynthesis
MetaCyc pathways: mono-trans, poly-cis decaprenyl phosphate biosynthesis

Protein in Mycobacterium tuberculosis: uppS (P9WFF7) [Kaur 2004, Wang 2008, Kolly 2014, Ko 2019]; uppS (P9WFF7) (uppS (P9WFF7): gene Rv2361c) [Chan 2014]
Reaction and mechanism in Mycobacterium tuberculosis: (2Z,6E)-farnesyl diphosphate + 7 isopentenyl diphosphate = 7 diphosphate + trans,octacis-decaprenyl diphosphate (mechanism: 1. the C5 unit of isopentenyl diphosphate adds to the a-end of the polyisoprene polymer, 2. in processive enzymes such as Rv2361c, the nascent chain (C15 to C45) moves to the polymer site displacing the diphosphate, 3. the empty isopentenyl diphosphate site is then reloaded and another C5 unit is added in an iterative fashion until the physiologically relevant chain length is generated) [Wang 2008]
Natural substrates and products in Mycobacterium tuberculosis: (2Z,6E)-farnesyl diphosphate + 7 isopentenyl diphosphate -> 7 diphosphate + (2Z,6Z,10Z,14Z,18Z,22Z,26Z,30Z,34E)-decaprenyl diphosphate (the catalytic efficiency is greatest when (2Z,6E)-farnesyl diphosphate is used as the allylic acceptor, suggesting that this is the natural substrate in vivo) [Kaur 2004]; (2Z,6E)-farnesyl diphosphate + 7 isopentenyl diphosphate -> 7 diphosphate + (2Z,6Z,10Z,14Z,18Z,22Z,26Z,30Z,34E)-decaprenyl diphosphate (the enzyme is involved in the biosynthesis of decaprenyl phosphate, which plays a central role in the biosynthesis of essential mycobacterial cell wall components, such as the mycolyl-arabinogalactan-peptidoglycan complex and lipoarabinomannan) [Wang 2008]; (2Z,6E)-farnesyl diphosphate + 7 isopentenyl diphosphate -> 7 diphosphate + trans,octacis-decaprenyl diphosphate [Chan 2014, Ko 2019]; (2Z,6E)-farnesyl diphosphate + isopentenyl diphosphate -> diphosphate + trans,octacis-decaprenyl diphosphate [Chan 2014, Kolly 2014]
Substrates and products in Mycobacterium tuberculosis: (2E,6E)-farnesyl diphosphate + isopentenyl diphosphate -> diphosphate + decaprenyl diphosphate + nonaprenyl diphosphate + octaprenyl diphosphate (product: the relative amounts of both decaprenyl diphosphate and octaprenyl diphosphate are greater than that of nonaprenyl diphosphate. Shorter chain length also produced. As the concentration of (2Z,6E)-farnesyl diphosphate is increased in the assays, there is an increase in the amount of the shorter products synthesized relative to decaprenyl diphosphate) [Kaur 2004]; (2Z,6E)-farnesyl diphosphate + 7 isopentenyl diphosphate -> 7 diphosphate + (2Z,6Z,10Z,14Z,18Z,22Z,26Z,30Z,34E)-decaprenyl diphosphate ((2Z,6E)-farnesyl diphosphate i.e. omega, E,Z-farnesyl diphosphate, the catalytic efficiency is greatest when (2Z,6E)-farnesyl diphosphate is used as the allylic acceptor; product: decaprenyl diphosphate is the predominant product synthesized, smaller amounts of intermediates of intermediates of shorter chain lengths also being produced. The amount of 40-carbon and 45-carbon products relative to 50-carbon products increases as the (2Z,6E)-farnesyl diphosphate concentration is increased, suggesting that the enzyme loses specificity as the substrate concentration increases) [Kaur 2004]; geranyl diphosphate + isopentenyl diphosphate -> diphosphate + decaprenyl diphosphate + nonaprenyl diphosphate + octaprenyl diphosphate (product: decaprenyl diphosphate, nonaprenyl diphosphate, and octaprenyl diphosphate are synthesized. The relative amounts of both decaprenyl diphosphate and octaprenyl diphosphate are greater than that of nonaprenyl diphosphate) [Kaur 2004]; geranylgeranyl diphosphate + isopentenyl diphosphate -> diphosphate + decaprenyl diphosphate + octaprenyl diphosphate + nonaprenyl diphosphate (product: the major product synthesized is octaprenyl diphosphate, followed by nonaprenyl diphosphate, decaprenyl diphosphate, and heptaprenyl diphosphate) [Kaur 2004]; the enzyme is not strictly specific for either the chain length or stereoconfiguration of the acceptor. No activity with dimethylallyl diphosphate [Kaur 2004]; neryl diphosphate + isopentenyl diphosphate -> diphosphate + decaprenyl diphosphate + nonaprenyl diphosphate + octaprenyl diphosphate (product: decaprenyl diphosphate, nonaprenyl diphosphate, and octaprenyl diphosphate are synthesized. The relative amounts of both decaprenyl diphosphate and octaprenyl diphosphate are greater than that of nonaprenyl diphosphate) [Kaur 2004]
Substrates and products in Mycobacterium tuberculosis: (2Z,6E)-farnesyl diphosphate + 7 isopentenyl diphosphate -> 7 diphosphate + (2Z,6Z,10Z,14Z,18Z,22Z,26Z,30Z,34E)-decaprenyl diphosphate [Wang 2008]; (2Z,6E)-farnesyl diphosphate + 7 isopentenyl diphosphate -> 7 diphosphate + trans,octacis-decaprenyl diphosphate (the enzyme is a cis-prenyl transferase) [Chan 2014]
Metals and ions in Mycobacterium tuberculosis: Ca2+ (absolute requirement for divalent cations. Enzyme activity is optimal in the presence of 1 mM Mg2+. MnCl2 at 0.1 mM also supports the activity. CaCl2 and ZnCl2 are much less effective) [Kaur 2004]; Mg2+ (absolute requirement for divalent cations. Enzyme activity is optimal in the presence of 1 mM Mg2+. MnCl2 at 0.1 mM also supports the activity. CaCl2 and ZnCl2 are much less effective) [Kaur 2004]; Mn2+ (absolute requirement for divalent cations. Enzyme activity is optimal in the presence of 1 mM Mg2+. MnCl2 at 0.1 mM also supports the activity. CaCl2 and ZnCl2 are much less effective) [Kaur 2004]; Zn2+ (absolute requirement for divalent cations. Enzyme activity is optimal in the presence of 1 mM Mg2+. MnCl2 at 0.1 mM also supports the activity. CaCl2 and ZnCl2 are much less effective) [Kaur 2004]; Mg2+ (required) [Chan 2014]; Mg2+ (contains Mg2+) [Ko 2019]
Activators (+) in Mycobacterium tuberculosis: dithiothreitol (stimulates activity) [Kaur 2004]; Triton X-100 (detergent stimulates activity, maximally active in presence of 0.1% Triton X-100) [Kaur 2004]
Inhibitors (-) in Mycobacterium tuberculosis: BPH-640 (a bisphosphonate inhibitor, three-dimensional structure from crystal structure, dimeric DPPS structure with one bound BPH-640 molecule in each monomer, overview. BPH-640 occupies a dimer interface binding site, sandwiched between residues G77, N78, G79, R80, T83, R89, and R127 of monomer A and residues R292 and F293 of monomer B) [Chan 2014]
IC50 in Mycobacterium tuberculosis: 0.00041 mM for BPH-640 (pH and temperature not specified in the publication) [Chan 2014]
KM in Mycobacterium tuberculosis: 0.029 mM for neryl diphosphate (pH 7.9, 37°C) [Kaur 2004]; 0.04 mM for geranylgeranyl diphosphate (pH 7.9, 37°C) [Kaur 2004]; 0.084 mM for (2E,6E)-farnesyl diphosphate (pH 7.9, 37°C) [Kaur 2004]; 0.089 mM for isopentenyl diphosphate (pH 7.9, 37°C) [Kaur 2004]; 0.29 mM for (2Z,6E)-farnesyl diphosphate (pH 7.9, 37°C) [Kaur 2004]; 0.49 mM for geranyl diphosphate (pH 7.9, 37°C) [Kaur 2004]
kcat in Mycobacterium tuberculosis: 0.03 s-1 for geranylgeranyl diphosphate (pH 7.9, 37°C) [Kaur 2004]; 0.06 s-1 for geranyl diphosphate (pH 7.9, 37°C) [Kaur 2004]; 0.07 s-1 for (2E,6E)-farnesyl diphosphate (pH 7.9, 37°C) [Kaur 2004]; 0.08 s-1 for isopentenyl diphosphate (pH 7.9, 37°C) [Kaur 2004]; 0.16 s-1 for neryl diphosphate (pH 7.9, 37°C) [Kaur 2004]; 11.5 s-1 for (2Z,6E)-farnesyl diphosphate (pH 7.9, 37°C) [Kaur 2004]
kcat/KM in Mycobacterium tuberculosis: 0.122 mM-1 s-1 for geranyl diphosphate (pH 7.9, 37°C) [Kaur 2004]; 0.75 mM-1 s-1 for geranylgeranyl diphosphate (pH 7.9, 37°C) [Kaur 2004]; 0.899 mM-1 s-1 for isopentenyl diphosphate (pH 7.9, 37°C) [Kaur 2004]; 5.5 mM-1 s-1 for neryl diphosphate (pH 7.9, 37°C) [Kaur 2004]; 39.66 mM-1 s-1 for (2Z,6E)-farnesyl diphosphate (pH 7.9, 37°C) [Kaur 2004]
Function in Mycobacterium tuberculosis: physiological function (the enzyme is involved in cell wall biosynthesis) [Chan 2014]; malfunction (Rv2361gene deletion is bactericidal in vitro) [Kolly 2014]
Localisation in Mycobacterium tuberculosis: cell wall [Chan 2014]
Subunits in Mycobacterium tuberculosis: x * 36000, SDS-PAGE [Kaur 2004]; dimer (crystal structure suggests that Rv2361c is a dimer) [Wang 2008]; dimer [Chan 2014]; homodimer (x-ray crystallography) [Ko 2019]
Molecular weight in Mycobacterium tuberculosis: 36000 Da (x * 36000, SDS-PAGE) [Kaur 2004]
pH optimum in Mycobacterium tuberculosis: 7.5-8.5 [Kaur 2004]
Crystal structure in Mycobacterium tuberculosis: crystallization using sparse matrix screens and vapor diffusion, structures of Rv2361c in the apo form, with isopentyl diphosphate bound and with a substrate analogue, citronellyl diphosphate [Wang 2008]; in complex with BPH-640, hanging drop vapor diffusion method, using [Chan 2014]; purified recombinant enzyme in complex with inhibitor BPH-640, X-ray diffraction structure determination and analysis at 1.8-1.9 A resolution [Chan 2014]; enzyme in complex with the substrate analogues geranyl S-thiodiphosphate and isopentenyl S-thiodiphosphate, sitting drop vapor diffusion method, using 0.1 M HEPES pH 7.5, 10% (v/v) glycerol, 25% (w/v) PEG 400, 7% (w/v) PEG 3000 [Ko 2019]; sitting-drop vapour-diffusion method at 25°C. A 1.55 A resolution structure of the enzyme in complex with the substrate analogues geranyl S-thiodiphosphate and isopentenyl S-thiodiphosphate bound to their respective sites in one subunit shows the active-site configuration and the magnesium-coordinated geometry for catalysis [Ko 2019]
Cloning in Mycobacterium tuberculosis: expression in Escherichia coli [Kaur 2004, Ko 2019]; gene Rv2361c, recombinant expression [Chan 2014]; expressed in Escherichia coli [Ko 2019]
Purification in Mycobacterium tuberculosis: Ni-NTA column chromatography and HiPrep 16/60 S-100 gel filtration [Ko 2019]
Application in Mycobacterium tuberculosis: drug development (the enzyme is a target for development of specific inhibitors for anti-infective therapies that block virulence factor formation, the enzyme is a target in treatment of tuberculosis) [Chan 2014]
Names used in Mycobacterium tuberculosis: Rv2361c [Kaur 2004, Wang 2008, Chan 2014, Ko 2019]; cis-decaprenyl diphosphate synthase [Chan 2014]; decaprenyl diphosphate synthase [Chan 2014, Ko 2019]; DPPS [Chan 2014, Ko 2019]; Rv2361c (locus name) [Kolly 2014]; MtDPPS [Ko 2019]

Protein in Aphis gossypii: M9VRD0, M9VU49 (M9VRD0: gene AgDPPS2 encoding subunit 2; M9VU49: gene AgDPPS1 encoding subunit 1) [Zhang 2013]
Natural substrates and products in Aphis gossypii: (2Z,6E)-farnesyl diphosphate + 7 isopentenyl diphosphate -> 7 diphosphate + trans,octacis-decaprenyl diphosphate [Zhang 2013]
Substrates and products in Aphis gossypii: (2Z,6E)-farnesyl diphosphate + 7 isopentenyl diphosphate -> 7 diphosphate + trans,octacis-decaprenyl diphosphate (enzyme DPPS accepts farnesyl diphosphate but not dimethylallyl diphosphate as the allylic co-substrate) [Zhang 2013]; product identification by GCMS analysis [Zhang 2013]
Metals and ions in Aphis gossypii: Mg2+ (required) [Zhang 2013]
Function in Aphis gossypii: physiological function (the two subunits are essential for the activity of the enzyme. The insect enzyme is a DPP synthase with a two-major step catalytic mechanism, which catalyzes the formation of decaprenyl diphosphate as the final product, with geranylgeranyl diphosphate as the major intermediate product. The insect long-chain DPPS synthesizes the side-chain of coenzyme ubiquinone 10) [Zhang 2013]
Subunits in Aphis gossypii: dimer (two cDNAs encoding the two subunits of an aphid long-chain PDDS, designated as AgDPPS1 and AgDPPS2) [Zhang 2013]
pH optimum in Aphis gossypii: 7 (assay at) [Zhang 2013]
pI in Aphis gossypii: 6.28 (sequence calculation) [Zhang 2013]; 8.13 (sequence calculation) [Zhang 2013]
Cloning in Aphis gossypii: gene AgDPPS1, two cDNAs encoding the two subunits of an aphid long-chain PDDS, designated as AgDPPS1 and AgDPPS2, AgDPPS1 encodes subunit 1, DNA and amino acid sequence determination and analysis, sequence comparisons and phylogenetic analysis, recombinant overexpression of GST-tagged subunit in Escherichia coli strain BL21(DE3) [Zhang 2013]; gene AgDPPS2, two cDNAs encoding the two subunits of an aphid long-chain PDDS, designated as AgDPPS1 and AgDPPS2, AgDPPS2 encodes subunit 2, DNA and amino acid sequence determination and analysis, sequence comparisons and phylogenetic analysis, recombinant overexpression of GST-tagged subunit in Escherichia coli strain BL21(DE3) [Zhang 2013]
Purification in Aphis gossypii: recombinant GST-tagged subunit from Escherichia coli strain BL21(DE3) by glutathione affinity chromatography, tag cleavage with factor Xa, and ultrafiltration [Zhang 2013]
Names used in Aphis gossypii: decaprenyl diphosphate synthase 1 [Zhang 2013]; decaprenyl diphosphate synthase 2 [Zhang 2013]; DPP synthase [Zhang 2013]; DPPS [Zhang 2013]; polyprenyl diphosphate synthase [Zhang 2013]

Protein in Mycobacterium tuberculosis H37Rv: uppS (P9WFF7) [Kaur 2004, Wang 2008, Chan 2014, Kolly 2014, Ko 2019]
Natural substrates and products in Mycobacterium tuberculosis H37Rv: (2Z,6E)-farnesyl diphosphate + 7 isopentenyl diphosphate -> 7 diphosphate + (2Z,6Z,10Z,14Z,18Z,22Z,26Z,30Z,34E)-decaprenyl diphosphate (the catalytic efficiency is greatest when (2Z,6E)-farnesyl diphosphate is used as the allylic acceptor, suggesting that this is the natural substrate in vivo) [Kaur 2004]; (2Z,6E)-farnesyl diphosphate + 7 isopentenyl diphosphate -> 7 diphosphate + (2Z,6Z,10Z,14Z,18Z,22Z,26Z,30Z,34E)-decaprenyl diphosphate (the enzyme is involved in the biosynthesis of decaprenyl phosphate, which plays a central role in the biosynthesis of essential mycobacterial cell wall components, such as the mycolyl-arabinogalactan-peptidoglycan complex and lipoarabinomannan) [Wang 2008]; (2Z,6E)-farnesyl diphosphate + 7 isopentenyl diphosphate -> 7 diphosphate + trans,octacis-decaprenyl diphosphate [Chan 2014, Ko 2019]; (2Z,6E)-farnesyl diphosphate + isopentenyl diphosphate -> diphosphate + trans,octacis-decaprenyl diphosphate [Chan 2014, Kolly 2014]
Substrates and products in Mycobacterium tuberculosis H37Rv: (2E,6E)-farnesyl diphosphate + isopentenyl diphosphate -> diphosphate + decaprenyl diphosphate + nonaprenyl diphosphate + octaprenyl diphosphate (product: the relative amounts of both decaprenyl diphosphate and octaprenyl diphosphate are greater than that of nonaprenyl diphosphate. Shorter chain length also produced. As the concentration of (2Z,6E)-farnesyl diphosphate is increased in the assays, there is an increase in the amount of the shorter products synthesized relative to decaprenyl diphosphate) [Kaur 2004]; (2Z,6E)-farnesyl diphosphate + 7 isopentenyl diphosphate -> 7 diphosphate + (2Z,6Z,10Z,14Z,18Z,22Z,26Z,30Z,34E)-decaprenyl diphosphate ((2Z,6E)-farnesyl diphosphate i.e. omega, E,Z-farnesyl diphosphate, the catalytic efficiency is greatest when (2Z,6E)-farnesyl diphosphate is used as the allylic acceptor; product: decaprenyl diphosphate is the predominant product synthesized, smaller amounts of intermediates of intermediates of shorter chain lengths also being produced. The amount of 40-carbon and 45-carbon products relative to 50-carbon products increases as the (2Z,6E)-farnesyl diphosphate concentration is increased, suggesting that the enzyme loses specificity as the substrate concentration increases) [Kaur 2004]; geranyl diphosphate + isopentenyl diphosphate -> diphosphate + decaprenyl diphosphate + nonaprenyl diphosphate + octaprenyl diphosphate (product: decaprenyl diphosphate, nonaprenyl diphosphate, and octaprenyl diphosphate are synthesized. The relative amounts of both decaprenyl diphosphate and octaprenyl diphosphate are greater than that of nonaprenyl diphosphate) [Kaur 2004]; the enzyme is not strictly specific for either the chain length or stereoconfiguration of the acceptor. No activity with dimethylallyl diphosphate [Kaur 2004]; (2Z,6E)-farnesyl diphosphate + 7 isopentenyl diphosphate -> 7 diphosphate + (2Z,6Z,10Z,14Z,18Z,22Z,26Z,30Z,34E)-decaprenyl diphosphate [Wang 2008]; (2Z,6E)-farnesyl diphosphate + 7 isopentenyl diphosphate -> 7 diphosphate + trans,octacis-decaprenyl diphosphate (the enzyme is a cis-prenyl transferase) [Chan 2014]

Protein in Solanum lycopersicum: gene SlDPS [Jones 2013]
Natural substrates and products in Solanum lycopersicum: the enzyme can utilize geranyl, farnesyl or geranylgeranyl diphosphates in the synthesis of C45 and C50 prenyl diphosphates [Jones 2013]
Substrates and products in Solanum lycopersicum: (2Z,6E)-farnesyl diphosphate + 7 isopentenyl diphosphate -> 7 diphosphate + trans,octacis-decaprenyl diphosphate (enzyme SlDPS extends the prenyl chain length of the endogenous ubiquinone to ten isoprene units) [Jones 2013]
Function in Solanum lycopersicum: malfunction (plants silenced for SlSPS are not affected in leaf appearance, but impacted on primary metabolism) [Jones 2013]; metabolism (requirement for two long-chain prenyl diphosphate synthases in the tomato, i.e. SlSPS, a solanesyl diphosphate synthase, EC 2.5.1.85, and SlDPS, a decaprenyl diphosphate synthase) [Jones 2013]
Variants in Solanum lycopersicum: virus-induced gene silencing. The gene SlSPS is not able to complement silencing of gene SlSPS, encoding a solanesyl diphosphate synthase, EC 2.5.1.85 [Jones 2013]
Cloning in Solanum lycopersicum: gene SlDPS, recombinant expression in Escherichia coli [Jones 2013]
Names used in Solanum lycopersicum: decaprenyl diphosphate synthase [Jones 2013]; long-chain prenyl diphosphate synthase [Jones 2013]; SlDPS [Jones 2013]

Protein in Bullera alba: studied in [Moriyama 2017]
Natural substrates and products in Bullera alba: (2Z,6E)-farnesyl diphosphate + 7 isopentenyl diphosphate -> 7 diphosphate + trans,octacis-decaprenyl diphosphate [Moriyama 2017]
Metals and ions in Bullera alba: Mg2+ (2 mM used in assay conditions) [Moriyama 2017]
Function in Bullera alba: physiological function (the cloning of dps1 enzyme gene has the potential to enhance production of CoQ10 in Schizosaccharomyces pombe) [Moriyama 2017]
Cloning in Bullera alba: expressed in wild type and an ispB-defective mutant of Escherichia coli as well as wild type and a double-deletion mutant of dps1 and dlp1 of Schizosaccharomyces pombe [Moriyama 2017]
Names used in Bullera alba: decaprenyl diphosphate synthase [Moriyama 2017]; DPS1 [Moriyama 2017]

Protein in Cystobasidium minutum: studied in [Moriyama 2017]
Natural substrates and products in Cystobasidium minutum: (2Z,6E)-farnesyl diphosphate + 7 isopentenyl diphosphate -> 7 diphosphate + trans,octacis-decaprenyl diphosphate [Moriyama 2017]
Metals and ions in Cystobasidium minutum: Mg2+ (2 mM used in assay conditions) [Moriyama 2017]
Function in Cystobasidium minutum: physiological function (the cloning of dps1 enzyme gene has the potential to enhance production of CoQ10 in Escherichia coli and Schizosaccharomyces pombe) [Moriyama 2017]
Cloning in Cystobasidium minutum: expressed in wild type and an ispB-defective mutant of Escherichia coli as well as wild type and a double-deletion mutant of dps1 and dlp1 of Schizosaccharomyces pombe [Moriyama 2017]
Names used in Cystobasidium minutum: decaprenyl diphosphate synthase [Moriyama 2017]; DPS1 [Moriyama 2017]

Protein in Saitoella complicata: studied in [Moriyama 2017]
Natural substrates and products in Saitoella complicata: (2Z,6E)-farnesyl diphosphate + 7 isopentenyl diphosphate -> 7 diphosphate + trans,octacis-decaprenyl diphosphate [Moriyama 2017]
Metals and ions in Saitoella complicata: Mg2+ (2 mM used in assay conditions) [Moriyama 2017]
Function in Saitoella complicata: physiological function (the cloning of dps1 enzyme gene has the potential to enhance production of coenzyme Q10 in Escherichia coli and Schizosaccharomyces pombe) [Moriyama 2017]
Cloning in Saitoella complicata: expressed in wild type and an ispB-defective mutant of Escherichia coli as well as wild type and a double-deletion mutant of dps1 and dlp1 of Schizosaccharomyces pombe [Moriyama 2017]
Names used in Saitoella complicata: decaprenyl diphosphate synthase [Moriyama 2017]; DPS1 [Moriyama 2017]

Protein in Corynebacterium glutamicum: uppS2 (Q8NNC1) (gene NCgl2203 or uppS2) [Grover 2014]
Inhibitors (-) in Corynebacterium glutamicum: 2-(2-methyl-1,3-dioxa-8-azaspiro[4.5]dec-8-yl)-8-nitro-6-(trifluoromethyl)-4H-1,3-benzothiazin-4-one (i.e. BTZ043. Benzothiazinones mediate killing of Corynebacterineae by blocking decaprenyl phosphate recycling involved in cell wall biosynthesis. In the presence of benzothiazinones (BTZ), the bacilli accumulate decaprenyl-phosphoribose and fail to recycle decaprenyl phosphate, which results in the depletion of decaprenyl phosphate and ultimately leads to cell death. Overexpression of Z-decaprenyl-diphosphate synthase gene NCgl2203 in wild-type Corynebacterium glutamicum increases resistance to benzothiazinone BTZ043. BTZ043 targets DprE1, which is a FAD-containing oxidoreductase involved in the epimerization of decaprenyl-phosphoribose to decaprenyl-phosphoarabinose) [Grover 2014]
Function in Corynebacterium glutamicum: physiological function (overexpression of Z-decaprenyl-diphosphate synthase gene NCgl2203 in wild-type Corynebacterium glutamicum increases resistance to benzothiazinone BTZ043) [Grover 2014]
Variants in Corynebacterium glutamicum: overexpression of Z-decaprenyl-diphosphate synthase gene NCgl2203 in wild-type Corynebacterium glutamicum increases resistance to benzothiazinone BTZ043 [Grover 2014]
Cloning in Corynebacterium glutamicum: gene NCgl2203 or uppS2, recombinant overexpression in wild-type Corynebacterium glutamicum eliciting an increase in decaprenyl phosphate synthesis [Grover 2014]
Names used in Corynebacterium glutamicum: Z-decaprenyl-diphosphate synthase [Grover 2014]

Protein in Mycolicibacterium smegmatis: studied in [Crick 2000]
Natural substrates and products in Mycolicibacterium smegmatis: (2Z,6E)-farnesyl diphosphate + 7 isopentenyl diphosphate -> 7 diphosphate + (2Z,6Z,10Z,14Z,18Z,22Z,26Z,30Z,34E)-decaprenyl diphosphate (the enzyme is involved in decaprenyl phosphate synthesis, that is important in the rate of bacterial growth and the synthesis of cell wall components) [Crick 2000]
Substrates and products in Mycolicibacterium smegmatis: (2Z,6E)-farnesyl diphosphate + 7 isopentenyl diphosphate -> 7 diphosphate + (2Z,6Z,10Z,14Z,18Z,22Z,26Z,30Z,34E)-decaprenyl diphosphate [Crick 2000]
Localisation in Mycolicibacterium smegmatis: membrane (associated) [Crick 2000]

Protein in Mycobacterium tuberculosis ATCC 25618: uppS (P9WFF7) [Ko 2019]
Natural substrates and products in Mycobacterium tuberculosis ATCC 25618: (2Z,6E)-farnesyl diphosphate + 7 isopentenyl diphosphate -> 7 diphosphate + trans,octacis-decaprenyl diphosphate [Ko 2019]

Protein in Bullera alba NBRC 1192 / Cystobasidium minutum NBRC 0387 / Saitoella complicata NBRC 10748: studied in [Moriyama 2017]
Natural substrates and products in Bullera alba NBRC 1192 / Cystobasidium minutum NBRC 0387 / Saitoella complicata NBRC 10748: (2Z,6E)-farnesyl diphosphate + 7 isopentenyl diphosphate -> 7 diphosphate + trans,octacis-decaprenyl diphosphate [Moriyama 2017]

Protein in Corynebacterium glutamicum DSM 20300: uppS2 (Q8NNC1) (gene NCgl2203 or uppS2) [Grover 2014]

References:
[Crick 2000] Crick, D.C.; Schulbach, M.C.; Zink, E.E.; Macchia, M.; Barontini, S.; Besra, G.S.; Brennan, P.J. Polyprenyl phosphate biosynthesis in Mycobacterium tuberculosis and Mycobacterium smegmatis (2000), J. Bacteriol., 182, 5771-5778.
[Kaur 2004] Kaur, D.; Brennan, P.J.; Crick, D.C. Decaprenyl diphosphate synthesis in Mycobacterium tuberculosis (2004), J. Bacteriol., 186, 7564-7570.
[Wang 2008] Wang, W.; Dong, C.; McNeil, M.; Kaur, D.; Mahapatra, S.; Crick, D.C.; Naismith, J.H. The structural basis of chain length control in Rv1086 (2008), J. Mol. Biol., 381, 129-140.
[Jones 2013] Jones, M.; Perez-Fons, L.; Robertson, F.; Bramley, P.; Fraser, P. Functional characterization of long-chain prenyl diphosphate synthases from tomato (2013), Biochem. J., 449, 729-740.
[Chan 2014] Chan, H.C.; Feng, X.; Ko, T.P.; Huang, C.H.; Hu, Y.; Zheng, Y.; Bogue, S.; Nakano, C.; Hoshino, T.; Zhang, L.; Lv, P.; Liu, W.; Crick, D.C.; Liang, P.H.; Wang, A.H.; Oldfield, E.; Guo, R.T. Structure and inhibition of tuberculosinol synthase and decaprenyl diphosphate synthase from Mycobacterium tuberculosis (2014), J. Am. Chem. Soc., 136, 2892-2896.
[Zhang 2013] Zhang, H.; Li, Z.X. In vitro and in vivo characterization of a novel insect decaprenyl diphosphate synthase: a two-major step catalytic mechanism is proposed (2013), Biochem. Biophys. Res. Commun., 442, 105-111.
[Grover 2014] Grover, S.; Alderwick, L.J.; Mishra, A.K.; Krumbach, K.; Marienhagen, J.; Eggeling, L.; Bhatt, A.; Besra, G.S. Benzothiazinones mediate killing of Corynebacterineae by blocking decaprenyl phosphate recycling involved in cell wall biosynthesis (2014), J. Biol. Chem., 289, 6177-6187.
[Kolly 2014] Kolly, G.S.; Boldrin, F.; Sala, C.; Dhar, N.; Hartkoorn, R.C.; Ventura, M.; Serafini, A.; McKinney, J.D.; Manganelli, R.; Cole, S.T. Assessing the essentiality of the decaprenyl-phospho-D-arabinofuranose pathway in Mycobacterium tuberculosis using conditional mutants (2014), Mol. Microbiol., 92, 194-211.
[Ko 2019] Ko, T.P.; Xiao, X.; Guo, R.T.; Huang, J.W.; Liu, W.; Chen, C.C. Substrate-analogue complex structure of Mycobacterium tuberculosis decaprenyl diphosphate synthase (2019), Acta Crystallogr. Sect. F, 75, 212-216 .
[Moriyama 2017] Moriyama, D.; Kaino, T.; Yajima, K.; Yanai, R.; Ikenaka, Y.; Hasegawa, J.; Washida, M.; Nanba, H.; Kawamukai, M. Cloning and characterization of decaprenyl diphosphate synthase from three different fungi (2017), Appl. Microbiol. Biotechnol., 101, 1559-1571 .